accD to accA operon
Bacillus subtilis 168, SubtiWiki

Genes in order:
1. accD (BSU_29210): acetyl-CoA carboxylase (beta subunit))
2. accA (BSU_29200): acetyl-CoA carboxylase (alpha subunit))

Activated by: spo0A
